2,2',4,4'-tetrabromodiphenyl ether
Gadus morhua, Comparative Toxicogenomics Database, MeSH C511295

2,2',4,4'-tetrabromodiphenyl ether results in decreased expression of mRNA:
- CYP1A, CYP2C33, CYP3C1 (PMID 19167021)
